L-arginine biosynthesis in Myxococcus xanthus

Class: Amino-acid biosynthesis

Sub-pathway: L-ornithine from N(2)-acetyl-L-ornithine (linear)
Step 1 of 1: Acetylornithine deacetylase, gene argE, UniProt O68873, EC 3.5.1.16
  N(2)-acetyl-L-ornithine + H2O = L-ornithine + acetate [RHEA:15941]
  Cofactors: Zn(2+), Co(2+), glutathione
  Location: Cytoplasm
  Function: Catalyzes the hydrolysis of the amide bond of N(2)-acetylated L-amino acids. Cleaves the acetyl group from N-acetyl-L-ornithine to form L-ornithine, an intermediate in L-arginine biosynthesis pathway, and a branchpoint in the synthesis of polyamines.
  Evidence for the pathway: by sequence model

Sub-pathway: N(2)-acetyl-L-ornithine from L-glutamate
Step 4 of 4: Acetylornithine aminotransferase, gene argD, UniProt P59318, EC 2.6.1.11
  N(2)-acetyl-L-ornithine + 2-oxoglutarate = N-acetyl-L-glutamate 5-semialdehyde + L-glutamate [RHEA:18049]
  Cofactors: pyridoxal 5'-phosphate
  Location: Cytoplasm
  Evidence for the pathway: by sequence model
